MNXR174442: sporulation factor IV B protease

Reaction: a SpoIVB peptidase Precursor (MNXM21823) = a SpoIVB peptidase (MNXM21824)
Not balanced or not checked.
EC numbers: 3.4.21.116 (SpoIVB peptidase)

The same reaction in each source database:
- ModelSEED rxn18087 (sporulation factor IV B protease; 3.4.21.116-RXN.c; SpoIVB peptidase): SpoIVB-peptidase-precursors = SpoIVB-peptidases
